ModelSEED model template for human. Each reaction is followed by the functional roles that bring it into a model.

H2O + H+ + Malonyl-CoA + Feruloyl-CoA + Hexanoyl-CoA => 3 CoA + 2 CO2 + 1-Dehydro-[6]-gingerdione (rxn15793; gapfilling)
4 H+ + 1-Dehydro-[6]-gingerdione <=> [6]-Gingerol (rxn15796; gapfilling)
4 H+ + 1-(4-Hydroxyphenyl)-1-decene-3,5-dione <=> 5-Hydroxy-1-(4-hydroxyphenyl)-3-decanone (rxn15794; gapfilling)
5-Hydroxy-1-(4-hydroxyphenyl)-3-decanone => 1-(3,4-Dihydroxyphenyl)-5-hydroxy-3-decanone (rxn15798; gapfilling)
4 H+ + 1-(3,4-Dihydroxyphenyl)-1-decene-3,5-dione <=> 1-(3,4-Dihydroxyphenyl)-5-hydroxy-3-decanone (rxn15795; gapfilling)
1-(4-Hydroxyphenyl)-1-decene-3,5-dione => 1-(3,4-Dihydroxyphenyl)-1-decene-3,5-dione (rxn15797; gapfilling)

The pathway above is Stilbenoid, diarylheptanoid and gingerol biosynthesis.